Data on one enzyme class from the literature (BRENDA) (part 2 of 2)

Subunits:
- the overall PsEFE fold comprises 10 alpha-helices and 14 beta-strands, of which eight beta-strands (I-VIII) form the major and minor beta-sheets of the conserved distorted double-stranded beta helix (DSBH): the 2-oxoglutarate oxygenase characteristic fold. beta-Strands beta1 and beta2 at the N-terminus extend the major beta-sheet at the end of the DSBH away from the active site, beta-strands beta3 and beta6 extend the other end of the major beta-sheet close to the active site. alpha-Helices alpha2 and alpha5 bind across the surface of the major beta-sheet and likely stabilize it. A loop region (residues 80-93), located between beta3 and beta6, which harbors beta4 and beta5, acts as a lid partially covering the active site and provides residues that bind the L-Arg cofactor/substrate. Three alpha-helices (alpha8, alpha9, alpha10) at the C-terminus also contribute to the active site; Pseudomonas savastanoi pv. phaseolicola [Zhang 2017]
- monomer (1 * 39444, calculated, 1 * 42000, SDS-PAGE); Pseudomonas syringae [Fukuda 1992b]
- monomer (1 * 40000, recombinant detagged enzyme, SDS-PAGE, 1 * 39670, recombinant detagged enzyme, mass spectrometry); Pseudomonas savastanoi pv. phaseolicola [Martinez 2016]
- monomer (1 * 42000, SDS-PAGE); Pseudomonas syringae [Nagahama 1991]
- monomer (by SDS-PAGE and gel filtration); Pseudomonas savastanoi pv. phaseolicola [Zhang 2017]

Molecular weight:
- 36000 Da (gel filtration); Pseudomonas syringae [Fukuda 1992b]
- 36000 Da (gel fitlration); Pseudomonas syringae [Nagahama 1991]
- 39370 Da (recombinant detagged enzyme, gel filtration); Pseudomonas savastanoi pv. phaseolicola [Martinez 2016]
- 39444 Da (1 * 39444, calculated, 1 * 42000, SDS-PAGE); Pseudomonas syringae [Fukuda 1992b]
- 42000 Da (1 * 39444, calculated, 1 * 42000, SDS-PAGE); Pseudomonas syringae [Fukuda 1992b]
- 42000 Da (1 * 42000, SDS-PAGE); Pseudomonas syringae [Nagahama 1991]

pH optimum:
- 6-7.5 (broad optimum); Pseudomonas savastanoi pv. phaseolicola [Martinez 2016]
- 7-7.5; Pseudomonas syringae [Nagahama 1991]
- 7.2 (assay at); Pseudomonas syringae [Lynch 2016]

pH range:
- 6-9 (over 50% of maximal activity within this range); Pseudomonas savastanoi pv. phaseolicola [Martinez 2016]

Temperature optimum:
- 20-25 °C; Pseudomonas syringae [Nagahama 1991]
- 25 °C (assay at); Pseudomonas savastanoi pv. phaseolicola [Martinez 2016]
- 30 °C (assay at); Pseudomonas syringae [Lynch 2016]

pI:
- 5.9 (isoelectric focusing); Pseudomonas syringae [Nagahama 1991]

Thermal stability:
- 30 °C (stable below); Pseudomonas syringae [Nagahama 1991]

Crystal structure:
- analysis of crystal structure of the enzyme in complex with several ligands, detailed overview; Pseudomonas savastanoi pv. phaseolicola [Martinez 2017]
- purified recombinant enzyme in three structures: of enzyme in complex with manganese and 2-oxoglutarate, of enzyme in complex with with manganese and bis-Tris-propane buffer, and enzyme in complex with iron, L-Arg, and N-oxalylglycine, hanging drop vapour diffusion method, mixing of 0.003 ml of 12-20 mg/ml protein solution with 0.003 ml of reservoir solution containing 17.5-25% w/v PEG 3350 and PEG 6000, 0.1 M bis-Tris-propane, pH 7.0, 0.04 M sodium/potassium phosphate, 3-5 mM MnCl2, and with or without 10 mM 2-oxoglutarate, and equilibration against 0.5 ml reservoir solution, at 20°, microseeding, method optimization, X-ray diffraction structure determination and analysis at 1.08-1.55 A resolution, single-wavelength anomalous diffraction data obtained from selenomethionine-derivatized PsEFE:Mn:bis-Tris-propane crystals, structure modeling; Pseudomonas savastanoi pv. phaseolicola [Zhang 2017]

Cloning:
- DNA and amino acid sequence determination and analysis, sequence comparisons with Pseudomonas digitatum and Pseudomonas chrysogenum, recombinant expression in Saccharomyces cerevisiae; Pseudomonas savastanoi pv. phaseolicola, Pseudomonas syringae pv. pisi [Johansson 2017]
- expressed in Saccharomyces cerevisae. Different cultivation factors on ethylene formation in Saccharomyces cerevisiae expressing the EFE in continuous cultures are investigated. Main finding is that oxygen availability is crucial for ethylene production. By employing three different nitrogen sources it is shown that the nitrogen source available can both improve and impair the ethylene productivity. N-Source/yield ethylene (microgram/g glucose): (NH4)2SO4/164, glutamate/233, glutamate+arginine/96.8; Pseudomonas syringae [Johansson 2013]
- expression in Escherichia coli; Pseudomonas syringae [Fukuda 1992b, Nagahama 1998]
- expression in Nicotiana tabacum; Pseudomonas syringae [Araki 2000]
- gene efe, DNA and amino acid sequence determination and analysis, sequence comparisons and phylogenetic analysis and tree; Penicillium digitatum, Pseudomonas savastanoi pv. glycinea, Ralstonia solanacearum [Eckert 2014]
- gene efe, DNA and amino acid sequence determination and analysis, sequence comparisons and phylogenetic analysis and tree, heterologous expression of the single efe gene from Pseudomonas syringae results in ethylene production in a number of hosts including Escherichia coli, Saccharomyces cerevisiae, Pseudomonas putida, Trichoderma viride, Trichoderma reesei, tobacco, and cyanobacteria. Methods overview; Pseudomonas savastanoi pv. phaseolicola [Eckert 2014]
- gene efe, large scale expression of His6-tagged enzyme in Escherichia coli strain BL21 Gold (DE3), method optimization and evaluation; Pseudomonas savastanoi pv. phaseolicola [Martinez 2016]
- gene efe, recombinant enzyme expression in Synechocystis sp. strain PCC 6803, stable ethylene production through the integration of a codon-optimized version of the efe gene under control of the Ptrc promoter and the core Shine-Dalgarno sequence (5'-AGGAGG-3) as the ribosome-binding site, at the slr0168 neutral site. Increase in ethylene production is achieved twofold by RBS screening, improvement of ethylene production from a single gene copy of efe, using multiple tandem promoters and by putting our best construct on an RSF1010-based broad-hostself-replicating plasmid, which has a higher copy number than the genome; Pseudomonas savastanoi pv. phaseolicola [Veetil 2017]
- gene efe, recombinant expression in Escherichia coli strain MG1655, importance of promoter strength on the expression of enzyme EFE in Escherichia coli with stronger promoters producing elevated levels of ethylene, e.g. the Amaranthus hybridus chloroplast psbA promoter (PpsbA), expression method optimization, overview; Pseudomonas syringae [Lynch 2016]
- gene efe, recombinant expression of N-terminally His-tagged or N-terminally His-SUMO-tagged enzyme in Escherichia coli strain BL21(DE3); Pseudomonas savastanoi pv. phaseolicola [Zhang 2017]
- His-tagged form of enzyme is generated in Escherichia coli BL21 Gold (DE3) cells; Pseudomonas syringae [Li 2018]
- recombinant expression of wild-type and mutant enzymes; Pseudomonas savastanoi pv. phaseolicola [Martinez 2017]

Purification:
- from cell-free extract; Pseudomonas syringae [Nagahama 1991]
- recombinant enzyme; Pseudomonas syringae [Nagahama 1998]
- recombinant enzyme from Escherichia coli strain BL21(DE3) to near homogeneity by affinityy chromatography, desalting gel filtration, tag cleavage by human SenP2 protease, followed by another step of affinityy chromatography, and gel filtration; Pseudomonas savastanoi pv. phaseolicola [Zhang 2017]
- recombinant His-tagged enzyme from Escherichia coli strain BL21 Gold (DE3) by nickel affinity chromatography, tag cleavage by a TEV protease mutant, and another step of nickel affinity chromatography, and dialysis of the flow through; Pseudomonas savastanoi pv. phaseolicola [Martinez 2016]

Application:
- agriculture (introduction of a gene encoding a chimeric protein consisting of EFE and beta-glucuronidase GUS into the tobacco genome using a binary vector which directs expression of the EFE-beta-glucuronidase fusion protein under the control of constitutive promoter of cauliflower mosaic virus 35S RNA. Transgenic plants produce ethylene at consistently higher rates than the untransformed plant, and their beta-glucuronidase activities are expressed in different tissues. A significant dwarf morphology observed in the transgenic tobacco displaying the highest ethylene production resembles the phenotype of a wild-type plant exposed to excess ethylene); Pseudomonas syringae [Araki 2000]
- biotechnology (EFE is a promising biotechnology target because the expression of a single gene is sufficient for ethylene production in the absence of toxic intermediates); Pseudomonas savastanoi pv. phaseolicola, Pseudomonas savastanoi pv. glycinea [Eckert 2014]
- biotechnology (different cultivation factors on ethylene formation in Saccharomyces cerevisiae expressing the EFE in continuous cultures is investigated. Main finding is that oxygen availability is crucial for ethylene production. By employing three different nitrogen sources it is shown that the nitrogen source available can both improve and impair the ethylene productivity); Pseudomonas syringae [Johansson 2013]
- synthesis (biological ethylene production can be achieved via expression of the ethylene-forming enzyme (EFE), found in some bacteria and fungi. It has the potential to provide a sustainable alternative to steam cracking. Ethylene is an important industrial compound for the production of a wide variety of plastics and chemicals); Pseudomonas syringae [Lynch 2016]

Enzyme: EC 1.13.12.19: 2-oxoglutarate dioxygenase (ethene-forming).
Names used:
- cf. EC 1.14.11.34; Pseudomonas savastanoi pv. phaseolicola, Penicillium digitatum, Pseudomonas savastanoi pv. glycinea, Ralstonia solanacearum, Pseudomonas syringae [Martinez 2016, Eckert 2014, Lynch 2016]
- 2-oxoglutarate-Fe(II) oxygenase; Penicillium digitatum, Pseudomonas savastanoi pv. phaseolicola, Pseudomonas savastanoi pv. glycinea, Ralstonia solanacearum [Eckert 2014]
- 2OG-Fe(II) oxygenase; Penicillium digitatum, Pseudomonas savastanoi pv. phaseolicola, Pseudomonas savastanoi pv. glycinea, Ralstonia solanacearum [Eckert 2014]
- EFE; Pseudomonas syringae, Penicillium digitatum, Pseudomonas savastanoi pv. phaseolicola, Pseudomonas savastanoi pv. glycinea, Pseudomonas syringae pv. pisi [Fukuda 1992a, Fukuda 1992b, Johansson 2013, Eckert 2014, Martinez 2017, Lynch 2016, Johansson 2017, Li 2018, Copeland 2021, Xue 2019]
- ethylene forming enzyme; Pseudomonas syringae, Pseudomonas savastanoi pv. phaseolicola, Pseudomonas syringae pv. pisi [Johansson 2013, Johansson 2017]
- ethylene-forming enzyme; Pseudomonas syringae, Pseudomonas savastanoi pv. phaseolicola, Penicillium digitatum, Pseudomonas savastanoi pv. glycinea, Ralstonia solanacearum [Fukuda 1992a, Fukuda 1992b, Martinez 2016, Eckert 2014, Martinez 2017, Veetil 2017, Lynch 2016, Li 2018, Copeland 2021, Xue 2019]
- PsEFE; Pseudomonas savastanoi pv. phaseolicola [Zhang 2017]

References:
[Fukuda 1992a] Fukuda, H.; Ogawa, T.; Tazaki, M.; Nagahama, K.; Fujii, T.; Tanase, S.; Morino, Y. Two reactions are simultaneously catalyzed by a single enzyme: The arginine-dependent simultaneous formation of two products, ethylene and succinate, from 2-oxoglutarate by an enzyme from Pseudomonas syringae (1992), Biochem. Biophys. Res. Commun., 188, 483-489.
[Fukuda 1992b] Fukuda, H.; Ogawa, T.; Ishihara, K.; Fujii, T.; Nagahama, K.; Omata, T.; Inoue, Y.; Tanase, S.; Morino, Y. Molecular cloning in Escherichia coli, expression, and nucleotide sequence of the gene for the ethylene-forming enzyme of Pseudomonas syringae pv. phaseolicola PK2 (1992), Biochem. Biophys. Res. Commun., 188, 826-832.
[Nagahama 1998] Nagahama, K.; Yoshino, K.; Matsuoka, M.; Tanase, S.; Ogawa, T.; Fukuda, H. Site-directed mutagenesis of histidine residues in the ethylene-forming enzyme from Pseudomonas syringae (1998), J. Ferment. Bioeng., 85, 255-258.
[Nagahama 1991] Nagahama, K.; Ogawa, T.; Fujii, T.; Tazaki, M.; Tanase, S.; Morino, Y.; Fukuda, H. Purification and properties of an ethylene-forming enzyme from Pseudomonas syringae pv. Phaseolicola PK2 (1991), J. Gen. Microbiol., 137, 2281-2286.
[Araki 2000] Araki, S.; Matsuoka, M.; Tanaka, M.; Ogawa, T. Ethylene formation and phenotypic analysis of transgenic tobacco plants expressing a bacterial ethylene-forming enzyme (2000), Plant Cell Physiol., 41, 327-334.
[Johansson 2013] Johansson, N.; Quehl, P.; Norbeck, J.; Larsson, C. Identification of factors for improved ethylene production via the ethylene forming enzyme in chemostat cultures of Saccharomyces cerevisiae (2013), Microb. Cell Fact., 12, 89.
[Martinez 2016] Martinez, S.; Hausinger, R.P. Biochemical and spectroscopic characterization of the non-heme Fe(II)- and 2-oxoglutarate-dependent ethylene-forming enzyme from Pseudomonas syringae pv. phaseolicola PK2 (2016), Biochemistry, 55, 5989-5999 .
[Eckert 2014] Eckert, C.; Xu, W.; Xiong, W.; Lynch, S.; Ungerer, J.; Tao, L.; Gill, R.; Maness, P.; Yu, J. Ethylene-forming enzyme and bioethylene production (2014), Biotechnol. Biofuels, 7, 33 .
[Martinez 2017] Martinez, S.; Fellner, M.; Herr, C.Q.; Ritchie, A.; Hu, J.; Hausinger, R.P. Structures and mechanisms of the non-heme Fe(II)- and 2-oxoglutarate-dependent ethylene-forming enzyme Substrate binding creates a twist (2017), J. Am. Chem. Soc., 139, 11980-11988 .
[Veetil 2017] Veetil, V.P.; Angermayr, S.A.; Hellingwerf, K.J. Ethylene production with engineered Synechocystis sp PCC 6803 strains (2017), Microb. Cell Fact., 16, 34 .
[Zhang 2017] Zhang, Z.; Smart, T.J.; Choi, H.; Hardy, F.; Lohans, C.T.; Abboud, M.I.; Richardson, M.S.W.; Paton, R.S.; McDonough, M.A.; Schofield, C.J. Structural and stereoelectronic insights into oxygenase-catalyzed formation of ethylene from 2-oxoglutarate (2017), Proc. Natl. Acad. Sci. USA, 114, 4667-4672 .
[Lynch 2016] Lynch, S.; Eckert, C.; Yu, J.; Gill, R.; Maness, P.C. Overcoming substrate limitations for improved production of ethylene in E. coli (2016), Biotechnol. Biofuels, 9, 3-13 .
[Johansson 2017] Johansson, N.; Persson, K.; Norbeck, J.; Larsson, C. Expression of NADH-oxidases enhances ethylene productivity in Saccharomyces cerevisiae expressing the bacterial EFE (2017), Biotechnol. Bioprocess Eng., 22, 195-199 .
[Li 2018] Li, M.; Martinez, S.; Hausinger, R.P.; Emerson, J.P. Thermodynamics of iron(II) and substrate binding to the ethylene-forming enzyme (2018), Biochemistry, 57, 5696-5705 .
[Copeland 2021] Copeland, R.A.; Davis, K.M.; Shoda, T.K.C.; Blaesi, E.J.; Boal, A.K.; Krebs, C.; Bollinger, J.M. An iron(IV)-oxo intermediate initiating L-arginine oxidation but not ethylene production by the 2-oxoglutarate-dependent oxygenase, ethylene-forming enzyme (2021), J. Am. Chem. Soc., 143, 2293-2303 .
[Xue 2019] Xue, J.; Lu, J.; Lai, W. Mechanistic insights into a non-heme 2-oxoglutarate-dependent ethylene-forming enzyme selectivity of ethylene-formation versusl-Arg hydroxylation (2019), Phys. Chem. Chem. Phys., 21, 9957-9968 .